Presynaptic neuron 1 activation to epilepsy
Homo sapiens pathway, WikiPathways WP5684
Classified as: brain disease pathway; epilepsy; neuron

Molecular Adverse Outcome Pathway for AOP 230, "presynaptic neuron 1 activation to epilepsy". Key Event nodes and the relationships between them are from AOP-Wiki RDF 97191db (2026-08-01); the green pathway nodes are the molecular pathways mapped to each Key Event and approved in the molAOP Builder (snapshot 2026-08-13).

How the pathway is wired (the order is not curated; it follows the arrows of the diagram):
1. KE1349: Activated, presynaptic neuron 1 -- [Synaptic vesicle pathway]
2. KE1349: Activated, presynaptic neuron 1 leads to KE1350: Increased, glutamate
3. KE1350: Increased, glutamate -- [Neuroinflammation and glutamatergic signaling]
4. KE1350: Increased, glutamate leads to KE1351: Activated, NMDA receptor
5. KE1351: Activated, NMDA receptor leads to KE1321: Increased, intracellular sodium (Na+)
6. KE1321: Increased, intracellular sodium (Na+) leads to KE1352: Activated, voltage-gated sodium channel
7. KE1352: Activated, voltage-gated sodium channel -- [Sodium channel in epilepsy]
8. KE1352: Activated, voltage-gated sodium channel leads to KE1355: Activated, membrane depolarization
9. KE1355: Activated, membrane depolarization -- [GABA and glutamate signalling in epileptogenesis]
10. KE1355: Activated, membrane depolarization leads to KE1362: Increased, hippocampal hyperdepolarization
11. KE1362: Increased, hippocampal hyperdepolarization -- [GABA and glutamate signalling in epileptogenesis]
12. KE1362: Increased, hippocampal hyperdepolarization leads to KE1344: Increased, seizure
13. KE1344: Increased, seizure leads to KE1363: Increased, epilepsy
14. KE1363: Increased, epilepsy -- [GABA and glutamate signalling in epileptogenesis]
15. KE1354: Treat, carbamazepine leads to KE1353: Binding to voltage-gated sodium channel
16. KE1353: Binding to voltage-gated sodium channel -- [Sodium channel in epilepsy]

Linked pathways: GABA and glutamate signalling in epileptogenesis; Sodium channel in epilepsy; Neuroinflammation and glutamatergic signaling; Synaptic vesicle pathway
Notes on components:
- [GABA and glutamate signalling in epileptogenesis]: molAOP Builder mapping: high confidence, other connection; assessment relationship=bidirectional, basis=known, specificity=includes, coverage=keysteps; approved 2026-08-10T10:42:07.273800
- [Sodium channel in epilepsy]: molAOP Builder mapping: medium confidence, causative connection; assessment relationship=causative, basis=known, specificity=specific, coverage=keysteps; approved 2026-08-11T12:15:02.233571
- [GABA and glutamate signalling in epileptogenesis]: molAOP Builder mapping: medium confidence, other connection; assessment relationship=bidirectional, basis=likely, specificity=includes, coverage=keysteps; approved 2026-08-13T12:18:28.513835
- [Neuroinflammation and glutamatergic signaling]: molAOP Builder mapping: high confidence, causative connection; assessment relationship=causative, basis=known, specificity=includes, coverage=keysteps; approved 2026-08-11T12:15:08.624514
- [Sodium channel in epilepsy]: molAOP Builder mapping: medium confidence, causative connection; assessment relationship=causative, basis=likely, specificity=specific, coverage=keysteps; approved 2026-08-11T12:14:55.429969
- [Synaptic vesicle pathway]: molAOP Builder mapping: high confidence, causative connection; assessment relationship=causative, basis=known, specificity=specific, coverage=keysteps; approved 2026-08-10T11:11:13.817206
- [GABA and glutamate signalling in epileptogenesis]: molAOP Builder mapping: high confidence, other connection; assessment relationship=bidirectional, basis=known, specificity=includes, coverage=keysteps; approved 2026-08-13T12:17:44.650586
References:
- Martens M et al. (2022) Providing Adverse Outcome Pathways from the AOP-Wiki in a Semantic Web Format to Increase Usability and Accessibility of the Content Appl In Vitro Toxicol. PMID 35388368
- Martens M et al. (2018) Introducing WikiPathways as a Data-Source to Support Adverse Outcome Pathways for Regulatory Risk Assessment of Chemicals and Nanomaterials Front Genet. PMID 30622555